Reaction: 5 superoxide (MNXM1107906) + 3 (4Z,7Z,10Z,13Z,16Z,19Z)-docosahexaenoate (MNXM7161) = 3 14-peroxy-docosahexaenoate (MNXM163646) + 4 H2O (WATER)
Not balanced or not checked.
Compounds:
- superoxide (MNXM1107906; chebi:18421), O2, charge -1, SMILES [O][O-]
- (4Z,7Z,10Z,13Z,16Z,19Z)-docosahexaenoate (MNXM7161; chebi:77016), C22H31O2, charge -1, SMILES CC/C=C\C/C=C\C/C=C\C/C=C\C/C=C\C/C=C\CCC(=O)[O-]
- 14-peroxy-docosahexaenoate (MNXM163646; biggM:CE6429)
- H2O (WATER; mnx:WATER), H2O, charge 0, SMILES [H]O[H]

The same reaction in each source database:
- BiGG: 4 H2O H2O + 3 14-peroxy-docosahexaenoate = 5 H+ + 5 Superoxide anion + 3 Cervonic acid, C22:6 n-3

Names: RE2850

Source identifiers: BiGG RE2850C
MetaNetX MNXR103729
